MNXR174405: thermomycolin

Reaction: 2 Peptides = General-Protein-Substrates
Not balanced or not checked.
EC numbers: 3.4.21.102 (C-terminal processing peptidase); 3.4.21.65 (thermomycolin); 3.4.21.92 (endopeptidase Clp); 3.4.22.15 (cathepsin L); 3.4.23.49 (omptin); 3.4.25.1 (proteasome endopeptidase complex)

The same reaction in each source database:
- ModelSEED rxn18029 (thermomycolin; 3.4.21.65-RXN.c; Aldrichina grahami cysteine proteinase; C-terminal processing peptidase; CtpA gene product (Synechocystis sp.); OmpT; Pla; Tsp protease; cathepsin L; gene ompT proteins; ompT protease; omptin; photosystem II D1 protein processing peptidase; protease A; protease Re; protease VII; protein a; tail-specific protease; thermomycolase): General-Protein-Substrates = 2 Peptides
- ModelSEED rxn18079 (C-terminal processing peptidase; 3.4.21.102-RXN.p; Aldrichina grahami cysteine proteinase; CtpA gene product (Synechocystis sp.); OmpT; Pla; Tsp protease; cathepsin L; gene ompT proteins; ompT protease; omptin; photosystem II D1 protein processing peptidase; protease A; protease Re; protease VII; protein a; tail-specific protease; thermomycolase; thermomycolin): General-Protein-Substrates = 2 Peptides
- ModelSEED rxn18113 (omptin; 3.4.21.87-RXN.e; Aldrichina grahami cysteine proteinase; C-terminal processing peptidase; CtpA gene product (Synechocystis sp.); OmpT; Pla; Tsp protease; cathepsin L; gene ompT proteins; ompT protease; photosystem II D1 protein processing peptidase; protease A; protease Re; protease VII; protein a; tail-specific protease; thermomycolase; thermomycolin): General-Protein-Substrates = 2 Peptides
- ModelSEED rxn18121 (cathepsin L; 3.4.22.15-RXN.l; Aldrichina grahami cysteine proteinase; C-terminal processing peptidase; CtpA gene product (Synechocystis sp.); OmpT; Pla; Tsp protease; gene ompT proteins; ompT protease; omptin; photosystem II D1 protein processing peptidase; protease A; protease Re; protease VII; protein a; tail-specific protease; thermomycolase; thermomycolin): General-Protein-Substrates = 2 Peptides
- ModelSEED rxn27561 (3.4.25.1-RXN.n; Aldrichina grahami cysteine proteinase; C-terminal processing peptidase; CtpA gene product (Synechocystis sp.); OmpT; Pla; Tsp protease; cathepsin L; gene ompT proteins; ompT protease; omptin; photosystem II D1 protein processing peptidase; protease A; protease Re; protease VII; protein a; tail-specific protease; thermomycolase; thermomycolin): General-Protein-Substrates = 2 Peptides
- ModelSEED rxn37979 (3.4.21.92-RXN.d; Aldrichina grahami cysteine proteinase; C-terminal processing peptidase; CtpA gene product (Synechocystis sp.); OmpT; Pla; Tsp protease; cathepsin L; gene ompT proteins; ompT protease; omptin; photosystem II D1 protein processing peptidase; protease A; protease Re; protease VII; protein a; tail-specific protease; thermomycolase; thermomycolin): General-Protein-Substrates = 2 Peptides
